fenpyroximate
Mus musculus, Comparative Toxicogenomics Database, MeSH C415144

Interactions in context:
- NMNAT3 protein results in decreased susceptibility to fenpyroximate (PMID 18463239)
- PARK7 protein results in decreased susceptibility to fenpyroximate (PMID 21219333)

Effects on cell and tissue processes:
- fenpyroximate results in decreased embryonic brain development, in Brain (PMID 40347494)
- fenpyroximate results in increased negative regulation of hh target transcription factor activity, in NIH 3T3 Cells (PMID 30818834)
